L-arginine biosynthesis in Vibrio parahaemolyticus serotype O3:K6 (strain RIMD 2210633)

Class: Amino-acid biosynthesis

Regulator: Arginine repressor, gene argR (VP0324), UniProt Q87SU8
  Location: Cytoplasm
  Function: Regulates arginine biosynthesis genes.

Sub-pathway: L-ornithine from N(2)-acetyl-L-ornithine (linear)
Step 1 of 1: Acetylornithine deacetylase, gene argE (VP2760), UniProt P59601, EC 3.5.1.16
  N(2)-acetyl-L-ornithine + H2O = L-ornithine + acetate [RHEA:15941]
  Cofactors: Zn(2+), Co(2+), glutathione
  Location: Cytoplasm
  Function: Catalyzes the hydrolysis of the amide bond of N(2)-acetylated L-amino acids. Cleaves the acetyl group from N-acetyl-L-ornithine to form L-ornithine, an intermediate in L-arginine biosynthesis pathway, and a branchpoint in the synthesis of polyamines.
  Evidence for the pathway: by sequence model

Sub-pathway: N(2)-acetyl-L-ornithine from L-glutamate
Step 1 of 4: Amino-acid acetyltransferase, gene argA (VP2371), UniProt Q87M87, EC 2.3.1.1
  L-glutamate + acetyl-CoA = N-acetyl-L-glutamate + CoA + H(+) [RHEA:24292]
  Location: Cytoplasm
  Evidence for the pathway: by sequence model
Step 2 of 4: Acetylglutamate kinase, gene argB (VP2758), UniProt Q87L56, EC 2.7.2.8
  N-acetyl-L-glutamate + ATP = N-acetyl-L-glutamyl 5-phosphate + ADP [RHEA:14629]
  Location: Cytoplasm
  Evidence for the pathway: by sequence model
Step 3 of 4: N-acetyl-gamma-glutamyl-phosphate reductase, gene argC (VP2759), UniProt Q87L55, EC 1.2.1.38
  N-acetyl-L-glutamate 5-semialdehyde + phosphate + NADP(+) = N-acetyl-L-glutamyl 5-phosphate + NADPH + H(+) [RHEA:21588]
  Location: Cytoplasm
  Function: Catalyzes the NADPH-dependent reduction of N-acetyl-5-glutamyl phosphate to yield N-acetyl-L-glutamate 5-semialdehyde.
  Evidence for the pathway: by sequence model
Step 4 of 4: Acetylornithine aminotransferase, gene argD (VP2797), UniProt Q87L20, EC 2.6.1.11
  N(2)-acetyl-L-ornithine + 2-oxoglutarate = N-acetyl-L-glutamate 5-semialdehyde + L-glutamate [RHEA:18049]
  Cofactors: pyridoxal 5'-phosphate
  Location: Cytoplasm
  Evidence for the pathway: by sequence model

Sub-pathway: carbamoyl phosphate from bicarbonate
Step 1 of 1: Carbamoyl phosphate synthase small chain, gene carA (VP0470), UniProt Q87SF4, EC 6.3.5.5
  hydrogencarbonate + L-glutamine + 2 ATP + H2O = carbamoyl phosphate + L-glutamate + 2 ADP + phosphate + 2 H(+) [RHEA:18633]
  L-glutamine + H2O = L-glutamate + NH4(+) [RHEA:15889]
  Evidence for the pathway: by sequence model
Step 1 of 1: Carbamoyl phosphate synthase large chain, gene carB (VP0471), UniProt Q87SF3, EC 6.3.4.16, 6.3.5.5
  hydrogencarbonate + L-glutamine + 2 ATP + H2O = carbamoyl phosphate + L-glutamate + 2 ADP + phosphate + 2 H(+) [RHEA:18633]
  hydrogencarbonate + NH4(+) + 2 ATP = carbamoyl phosphate + 2 ADP + phosphate + 2 H(+) [RHEA:18029]
  Cofactors: Mg(2+), Mn(2+)
  Evidence for the pathway: by sequence model

Sub-pathway: L-arginine from L-ornithine and carbamoyl phosphate
Step 1 of 3: Ornithine carbamoyltransferase, gene argF (VP2653), UniProt Q87LF9, EC 2.1.3.3
  carbamoyl phosphate + L-ornithine = L-citrulline + phosphate + H(+) [RHEA:19513]
  Location: Cytoplasm
  Function: Reversibly catalyzes the transfer of the carbamoyl group from carbamoyl phosphate (CP) to the N(epsilon) atom of ornithine (ORN) to produce L-citrulline.
  Evidence for the pathway: by sequence model
Step 2 of 3: Argininosuccinate synthase, gene argG (VP2757), UniProt P59605, EC 6.3.4.5
  L-citrulline + L-aspartate + ATP = 2-(N(omega)-L-arginino)succinate + AMP + diphosphate + H(+) [RHEA:10932]
  Location: Cytoplasm
  Evidence for the pathway: by sequence model
Step 3 of 3: Bifunctional protein ArgH, gene argH (VP2756), UniProt P59620, EC 4.3.2.1, 2.3.1.-
  2-(N(omega)-L-arginino)succinate = fumarate + L-arginine [RHEA:24020]
  Location: Cytoplasm
